reductive TCA cycle I (MetaCyc pathway; reactions matched in BKMS-react)

1. ATP + pyruvate + HCO3- + H+ = ADP + phosphate + oxaloacetate
   enzyme: pyruvate carboxylase (EC 6.4.1.1) [Homo sapiens PC; Mus musculus Pc; Saccharomyces cerevisiae S288C PYC1, PYC2; Bacillus subtilis subsp. subtilis str. 168 pyc]
   note: intermediate (carboxybiotin-[enzyme]); natural substrates
   ids: KEGG R00344; MetaCyc PYRUVATE-CARBOXYLASE-RXN; SABIO-RK 105; BRENDA BR153
2. pyruvate + CoA + oxidized ferredoxin = acetyl-CoA + CO2 + reduced ferredoxin + 2 H+
   enzyme: pyruvate synthase (EC 1.2.7.1); 2-oxoacid oxidoreductase (ferredoxin) (EC 1.2.7.11); 3-methyl-2-oxobutanoate dehydrogenase (ferredoxin) (EC 1.2.7.7)
   note: natural substrates, generic, protein
   ids: KEGG R01196; MetaCyc PYRUFLAVREDUCT-RXN; BRENDA BR29433
3. (S)-malate + NAD+ = oxaloacetate + NADH + H+
   enzyme: L-lactate dehydrogenase (EC 1.1.1.27) [Homo sapiens LDHAL6A, LDHAL6B, LDHA, LDHB, LDHC; Mus musculus Ldha, Ldhb, Ldhc; Bacillus subtilis subsp. subtilis str. 168 ldh]; D-lactate dehydrogenase (EC 1.1.1.28) [Escherichia coli K-12 ldhA]; malate dehydrogenase [NAD(P)+] (EC 1.1.1.299); L-2-hydroxycarboxylate dehydrogenase (NAD+) (EC 1.1.1.337); malate dehydrogenase (EC 1.1.1.37) [Homo sapiens MDH1, MDH2, PHGDH; Mus musculus Mdh1, Mdh2; Saccharomyces cerevisiae S288C MDH2, MDH1, MDH3; Escherichia coli K-12 mdh; Arabidopsis thaliana MDH1, MDH2, MDH3, At1g53240, At3g15020, At3g47520, PMDH1, PMDH2; Bacillus subtilis subsp. subtilis str. 168 mdh]; L-2-hydroxycarboxylate dehydrogenase [NAD(P)+] (EC 1.1.1.375); malate dehydrogenase (oxaloacetate-decarboxylating) (EC 1.1.1.38) [Homo sapiens ME2; Mus musculus Me2; Saccharomyces cerevisiae S288C MAE1; Escherichia coli K-12 maeA; Bacillus subtilis subsp. subtilis str. 168 mleA, maeA, malS]; hydroxypyruvate reductase (EC 1.1.1.81) [Homo sapiens GRHPR; Mus musculus Grhpr; Saccharomyces cerevisiae S288C GOR1; Escherichia coli K-12 ghrA, ghrB; Arabidopsis thaliana HPR2, HPR3]; malate dehydrogenase (NADP+) (EC 1.1.1.82) [Arabidopsis thaliana At5g58330]; 3-isopropylmalate dehydrogenase (EC 1.1.1.85) [Saccharomyces cerevisiae S288C LEU2; Escherichia coli K-12 leuB; Arabidopsis thaliana IMDH1, IMDH2, IMDH3; Bacillus subtilis subsp. subtilis str. 168 leuB]; phosphoglycerate dehydrogenase (EC 1.1.1.95) [Homo sapiens PHGDH; Mus musculus Phgdh; Saccharomyces cerevisiae S288C SER33, SER3; Escherichia coli K-12 serA; Arabidopsis thaliana PGDH1, PGDH2, PGDH3; Bacillus subtilis subsp. subtilis str. 168 serA]; diiodophenylpyruvate reductase (EC 1.1.1.96)
   note: natural substrates
   ids: KEGG R00342; MetaCyc MALATE-DEH-RXN,RXN-10813_WOP; SABIO-RK 113; BRENDA BR29300,BS188027
4. (S)-malate = fumarate + H2O
   enzyme: fumarate hydratase (EC 4.2.1.2) [Homo sapiens FH; Mus musculus Fh; Saccharomyces cerevisiae S288C FUM1; Escherichia coli K-12 fumA, fumB, fumC, fumD, fumE; Arabidopsis thaliana FUM1, FUM2; Bacillus subtilis subsp. subtilis str. 168 fumC]; (S)-2-methylmalate dehydratase (EC 4.2.1.34)
   note: natural substrates
   ids: KEGG R01082; MetaCyc FUMHYDR-RXN; SABIO-RK 256; BRENDA BR3389
5. 2-oxoglutarate + CoA + 2 oxidized ferredoxin = succinyl-CoA + CO2 + 2 reduced ferredoxin + 2 H+
   enzyme: 2-oxoacid oxidoreductase (ferredoxin) (EC 1.2.7.11); 2-oxoglutarate synthase (EC 1.2.7.3)
   note: natural substrates, generic, protein
   ids: KEGG R01197; MetaCyc 2-OXOGLUTARATE-SYNTHASE-RXN; BRENDA BR50765
6. succinate + menaquinone + 2 H+[side 1] = fumarate + menaquinol + 2 H+[side 2]
   enzyme: succinate dehydrogenase (electrogenic, proton-motive force generating) (EC 7.1.1.12); succinate dehydrogenase (EC 1.3.5.1) [Homo sapiens SDHA, SDHB; Mus musculus Sdha, Sdhb; Saccharomyces cerevisiae S288C SDH1, SDH2, YJL045W; Escherichia coli K-12 frdA, frdB, sdhA, sdhB; Arabidopsis thaliana SDH1-1, SDH1-2, SDH2-1, SDH2-2, SDH2-3; Bacillus subtilis subsp. subtilis str. 168 sdhA, sdhB]
   note: Menaquinone is a poor electron acceptor from succinate and this reaction is energetically unfavourable. Succinate:menaquinone oxidoreductase activity is specifically inhibited by agents which dissipate the membrane potential implicating the proton gradient as a driving force. In this model the protons for menaquinone reduction are taken up from the periplasm, the protons liberated upon succinate oxidation are released to the cytoplasm and both reactions are linked by the transfer of electrons through the enzyme |CITS: [9799121]| (see also |CITS: [17154542]|); natural substrates
   ids: MetaCyc R601-RXN,RXN-21394; SABIO-RK 7838; BRENDA BR53482
7. ATP + succinate + CoA = ADP + phosphate + succinyl-CoA
   enzyme: acetate-CoA ligase (ADP-forming) (EC 6.2.1.13); succinate-CoA ligase (GDP-forming) (EC 6.2.1.4) [Homo sapiens SUCLG1, SUCLG2; Mus musculus Suclg1, Suclg2]; succinate-CoA ligase (ADP-forming) (EC 6.2.1.5) [Homo sapiens SUCLG1, SUCLA2; Mus musculus Suclg1, Sucla2; Saccharomyces cerevisiae S288C LSC1, LSC2; Escherichia coli K-12 sucC, sucD; Arabidopsis thaliana At5g08300, At5g23250, At2g20420; Bacillus subtilis subsp. subtilis str. 168 sucC, sucD]
   note: natural substrates
   ids: KEGG R00405; MetaCyc SUCCCOASYN-RXN; SABIO-RK 260; BRENDA BR88
8. D-isocitrate + NADP+ = 2-oxoglutarate + CO2 + NADPH
   enzyme: isocitrate dehydrogenase (NADP+) (EC 1.1.1.42) [Homo sapiens IDH1, IDH2; Mus musculus Idh1, Idh2; Saccharomyces cerevisiae S288C IDP2, IDP3, IDP1; Escherichia coli K-12 icd; Arabidopsis thaliana CICDH, At5g14590, ICDH; Bacillus subtilis subsp. subtilis str. 168 icd]
   note: natural substrates
   ids: MetaCyc ISOCITDEH-RXN; SABIO-RK 14842,15247; BRENDA BS370920
9. ADP + phosphate + acetyl-CoA + oxaloacetate = ATP + citrate + CoA
   enzyme: ATP citrate synthase (EC 2.3.3.8) [Homo sapiens ACLY; Mus musculus Acly; Arabidopsis thaliana ACLA-1, ACLA-2, ACLA-3, ACLB-1, ACLB-2]
   note: multi-step reaction (see R01322+R00354); natural substrates, multi-step reaction
   ids: KEGG R00352; MetaCyc ATP-CITRATE-PRO-S--LYASE-RXN; SABIO-RK 266; BRENDA BR44130
10. citrate = cis-aconitate + H2O
   enzyme: 2-methylcitrate dehydratase (2-methyl-trans-aconitate forming) (EC 4.2.1.117); aconitate hydratase (EC 4.2.1.3) [Homo sapiens ACO1, ACO2; Mus musculus Aco1, Aco2; Saccharomyces cerevisiae S288C ACO1; Escherichia coli K-12 acnA, acnB, prpD; Arabidopsis thaliana ACO1, ACO2, ACO3; Bacillus subtilis subsp. subtilis str. 168 citB]; no enzyme assigned
   note: natural substrates
   ids: KEGG R01325; MetaCyc ACONITATEDEHYDR-RXN; SABIO-RK 268; BRENDA BR419
11. cis-aconitate + H2O = D-threo-isocitrate
   enzyme: no enzyme assigned
   note: natural substrates
   ids: MetaCyc ACONITATEHYDR-RXN
Gene names in square brackets are Swiss-Prot proteins with that EC number.